cyclohexanone monooxygenase
Rhea reaction RHEA:24068

Enzyme classification: EC 1.14.13.22, cyclohexanone monooxygenase
Equation: cyclohexanone + NADPH + O2 + H(+) = hexano-6-lactone + NADP(+) + H2O
Left side:
- cyclohexanone: CHEBI:17854; formula C6H10O, charge 0; SMILES O=C1CCCCC1
- NADPH [NADPH(4−)]: CHEBI:57783; formula C21H26N7O17P3, charge -4; SMILES NC(=O)C1=CN([C@@H]2O[C@H](COP(=O)([O-])OP(=O)([O-])OC[C@H]3O[C@@H](n4cnc5c(N)ncnc54)[C@H](OP(=O)([O-])[O-])[C@@H]3O)[C@@H](O)[C@H]2O)C=CC1
- O2 [dioxygen]: CHEBI:15379; formula O2, charge 0; SMILES O=O
- H(+) [hydron]: CHEBI:15378; formula H, charge 1; SMILES [H+]
Right side:
- hexano-6-lactone: CHEBI:17915; formula C6H10O2, charge 0; SMILES O=C1CCCCCO1
- NADP(+) [NADP(3−)]: CHEBI:58349; formula C21H25N7O17P3, charge -3; SMILES NC(=O)c1ccc[n+]([C@@H]2O[C@H](COP(=O)([O-])OP(=O)([O-])OC[C@H]3O[C@@H](n4cnc5c(N)ncnc54)[C@H](OP(=O)([O-])[O-])[C@@H]3O)[C@@H](O)[C@H]2O)c1
- H2O [water]: CHEBI:15377; formula H2O, charge 0; SMILES O
Reaction SMILES (left to right): O=C1CCCCC1.NC(=O)C1=CN([C@@H]2O[C@H](COP(=O)([O-])OP(=O)([O-])OC[C@H]3O[C@@H](N4C=NC5=C4N=CN=C5N)[C@H](OP(=O)([O-])[O-])[C@@H]3O)[C@@H](O)[C@H]2O)C=CC1.O=O.[H+]>>O=C1CCCCCO1.NC(=O)C1=CC=C[N+]([C@@H]2O[C@H](COP(=O)([O-])OP(=O)([O-])OC[C@H]3O[C@@H](N4C=NC5=C4N=CN=C5N)[C@H](OP(=O)([O-])[O-])[C@@H]3O)[C@@H](O)[C@H]2O)=C1.[H]O[H]
Status: approved, chemically balanced.
Gene Ontology function: GO:0018667 cyclohexanone monooxygenase activity
Cross-references: MetaCyc CYCLOHEXANONE-MONOOXYGENASE-RXN; KEGG R02231

Enzymes curated in Swiss-Prot (2 proteins, 2 organisms):
- Acinetobacter johnsonii: chnB, Cyclohexanone monooxygenase (P12015; physiological direction left-to-right; experimental; PMID:10543838, PMID:1261545, PMID:7093214)
- Acinetobacter sp. (strain SE19): chnB, Cyclohexanone monooxygenase (Q9F7E4; physiological direction left-to-right; by similarity)

Literature: PMID:10940013, PMID:35760252, PMID:11551214
